Electron transport chain

Organism: Theileria annulata Ankara
Source: Library of Apicomplexan Metabolic Pathways (LAMP)

Enzymes:
- Glycerol-3-phosphate dehydrogenase; EC Number: 1.1.1.8; Gene id: TA21330
- Glycerol-3-phosphate dehydrogenase; EC Number: 1.1.5.3; Gene id: TA17925
- Malate:quinone oxidoreductase; EC Number: 1.1.5.4; Gene id: TA18100
- Ubiquinol cytochrome c oxidoreductase bc1 complex 14kDa subunit; EC Number: 1.10.2.2; Gene id: TA06055; Mitochondrial Complex: Cytochrome bc1 complex (Complex III)
- Ubiquinol cytochrome c oxidoreductase bc1 complex hinge protein; EC Number: 1.10.2.2; Gene id: TA07960; Mitochondrial Complex: Cytochrome bc1 complex (Complex III)
- Ubiquinol cytochrome c oxidoreductase bc1 complex Fe-S subunit; EC Number: 1.10.2.2; Gene id: TA10085; Mitochondrial Complex: Cytochrome bc1 complex (Complex III)
- Flavoprotein subunit of succinate dehydrogenase; EC Number: 1.3.5.1; Gene id: TA03455; Mitochondrial Complex: Succinate dehydrogenase (ubiquinone) complex (Complex II)
- Dihydroorotate dehydrogenase; EC Number: 1.3.5.2; Gene id: TA11695
- Iron-sulfur centres of succinate dehydrogenase; EC Number: 1.3.99.1; Gene id: TA19430; Mitochondrial Complex: Succinate dehydrogenase (ubiquinone) complex (Complex II)
- NAD(P)H dehydrogenase; EC Number: 1.6.5.3; Gene id: TA05115
- Cox2; EC Number: 1.9.3.1; Gene id: TA02790; Mitochondrial Complex: Cytochrome c oxidase (Complex IV)
- Cox19; EC Number: 1.9.3.1; Gene id: TA06305; Mitochondrial Complex: Cytochrome c oxidase (Complex IV)
- Cox10; EC Number: 1.9.3.1; Gene id: TA07535; Mitochondrial Complex: Cytochrome c oxidase (Complex IV)
- Cox4; EC Number: 1.9.3.1; Gene id: TA12915; Mitochondrial Complex: Cytochrome c oxidase (Complex IV)
- Cox15; EC Number: 1.9.3.1; Gene id: TA18480; Mitochondrial Complex: Cytochrome c oxidase (Complex IV)
- Cox2; EC Number: 1.9.3.1; Gene id: TA20025; Mitochondrial Complex: Cytochrome c oxidase (Complex IV)
- Cox11; EC Number: 1.9.3.1; Gene id: TA20075; Mitochondrial Complex: Cytochrome c oxidase (Complex IV)
- Cox1; EC Number: 1.9.3.1; Gene id: Tap370b08.q2ca38.01 (Mitochondrial genome); Mitochondrial Complex: Cytochrome c oxidase (Complex IV)
- Cox3; EC Number: 1.9.3.1; Gene id: Tap370b08.q2ca38.02c (Mitochondrial genome); Mitochondrial Complex: Cytochrome c oxidase (Complex IV)
- ATP synthase subunit O; EC Number: 3.6.3.14; Gene id: TA06450; Mitochondrial Complex: ATP synthase (Complex V)
- ATP synthase delta subunit; EC Number: 3.6.3.14; Gene id: TA12155; Mitochondrial Complex: ATP synthase (Complex V)
- ATP synthase lipid-binding protein (Fo-c subunit); EC Number: 3.6.3.14; Gene id: TA15215; Mitochondrial Complex: ATP synthase (Complex V)
- ATP synthase alpha chain; EC Number: 3.6.3.14; Gene id: TA18615; Mitochondrial Complex: ATP synthase (Complex V)
- ATP synthase gamma chain; EC Number: 3.6.3.14; Gene id: TA19395; Mitochondrial Complex: ATP synthase (Complex V)
- ATP synthase beta chain; EC Number: 3.6.3.14; Gene id: TA20945; Mitochondrial Complex: ATP synthase (Complex V)
- ATP synthase Fo-a subunit; EC Number: 3.6.3.14; Gene id: Missing in annotation; Mitochondrial Complex: ATP synthase (Complex V)
- ATP synthase Fo-b subunit; EC Number: 3.6.3.14; Gene id: Missing in annotation; Mitochondrial Complex: ATP synthase (Complex V)
- Cytochrome c1; EC Number: none; Gene id: TA08150; Mitochondrial Complex: Cytochrome bc1 complex (Complex III)
- Cytochrome c; EC Number: none; Gene id: TA10380
- Cytochrome c; EC Number: none; Gene id: TA12950
- Cytochrome b; EC Number: none; Gene id: Tap370b08.q2ca38.03c (Mitochondrial genome); Mitochondrial Complex: Cytochrome bc1 complex (Complex III)

A continuous supply of energy in the form of ATP is essential to the maintenance of life. In most eukaryotes, it is achieved by oxygen-dependent energy production and mitochondrial electron transport chain plays central role in ATP production. In higher eukaryotes, electron transport chain comprises four integral membrane protein complexes namely, NADH:ubiquinone oxidoreductase (complex I), succinate:ubiquinone oxidoreductase (complex II), ubiquinol:cytochrome c oxidoreductase/ cytochrome bc1 complex (complex III) and cytochrome oxidase (complex IV). The electrons are transferred from NADH and succinate to oxygen through these series of enzymatic complexes of the inner mitochondrial membrane and oxygen is reduced to water. This releases energy and generates a proton gradient across mitochondrial membrane by pumping protons into intermembrane space. The energy of oxidation of hydrogen is used to phosphorylate ADP into ATP. This ATP generation is catalysed by ATP synthase complex (complex V).
The conventional NADH:ubiquinone oxidoreductase multiprotein complex is absent in apicomplexan genomes. However, an alternative single gene NAD(P)H dehydrogenase enzyme homologous to the peripheral membrane NADH dehydrogenase in yeast, plants and fungi was identified in Plasmodium falciparum genome. This enzyme is rotenone insensitive [1, 2, 3, 4]. The orthologs of this enzyme are present in the Piroplasma species such as Theileria parva, Theileria annulata and Babesia bovis. The analysis of Piroplasma genomes shows the presence of only two sub units of succinate dehydrogenase (flavoprotein subunit and iron-sulphur protein subunits). The orthologs of the membrane anchor subunits have not been identified in these genomes. It was also the case with P. falciparum and Toxoplasma gondii genomes. Purification and molecular characterisation of the succinate dehydrogenase in P. falciparum has identified the above mentioned two subunits (flavoprotein subunit and iron-sulphur protein subunits) and demonstrated significant activity. It is also suggested that this enzyme may be a peripheral complex [4, 5, 6].
The complex III of P. falciparum and T. gondii are similar to mammalian enzymes. The mammalian complex III inhibitors such as myxothiazol and antimycin A can inhibit Plasmodium complex III activity [4]. The differences in the ubiquinol binding regions of Plasmodium cytochrome b to mammalian protein has enabled the use of atovaquone as anti-malarial. Its action in complex III was confirmed by the study showing the resistance to atovoquone in malarial parasites with mutations in ubiquinol binding domains of cytochrome b [7]. The use of related drugs to treat East Coast Fever, an infection of T. parva [8] may suggest the conservation of ubiquinol binding domain of cytochrome b across Apicomplexa including these Piroplasma species. The genes for the two subunits of Cox2, the accessory protein Cox4 and the assembly proteins Cox10, Cox11, Cox12, Cox15, Cox17 and Cox19 are present in the nuclear genomes of these Piroplasma species. The Cox1 and Cox3 are present in the mitochondrial genomes of these species.
The Theileria and Babesia genomes possess the genes for all the F1 subunits and the Fo-c subunit (proteolipid subunit) of ATP synthase complex. The genes for Fo-a and Fo-b are not identified in these species as is the case with P. falciparum and T. gondii. It has been demonstrated in intra-erythrocytic stages of P. falciparum that electron transport chain does not play a role in ATP synthesis and it is only important for regeneration of ubiquinone as an electron acceptor for dihydroorotate dehydrogenase. It has also been proposed that the hydrolysis of ATP by matrix localised ATP synthase and transport of ADP for ATP will generate net negative charge and establishes membrane potential [9]. The presence of pyrimidine biosynthesis in Piroplasma suggests the role of this pathway in regeneration of ubiquinone. The role of this pathway in energy generation is yet to be confirmed in these species.

Sources and fates of metabolites:
- substrate Malate, from Tricarboxylic acid (TCA) cycle
- product Oxaloacetate, used in Tricarboxylic acid (TCA) cycle
- substrate L-dihydroorotate, from Pyrimidine metabolism
- product Orotate, used in Pyrimidine metabolism
- substrate Succinate, from Tricarboxylic acid (TCA) cycle
- product Fumarate, used in Tricarboxylic acid (TCA) cycle
